heliocides biosynthesis (MetaCyc pathway; reactions matched in BKMS-react)

1. hemigossypol = hemigossypolone
   enzyme: no enzyme assigned
   note: natural substrates
   ids: MetaCyc RXN-9176
2. hemigossypolone + beta-myrcene + oxidized electron carrier = heliocide H2 + reduced two electron carrier
   enzyme: no enzyme assigned
   note: natural substrates, generic
   ids: MetaCyc RXN-9177
3. hemigossypolone + beta-myrcene + oxidized electron carrier = heliocide H3 + reduced two electron carrier
   enzyme: no enzyme assigned
   note: natural substrates, generic
   ids: MetaCyc RXN-9178
4. hemigossypolone-6-methyl ether + beta-myrcene + oxidized electron carrier = heliocide B2 + reduced two electron carrier
   enzyme: no enzyme assigned
   note: natural substrates, generic
   ids: MetaCyc RXN-9182
5. hemigossypolone-6-methyl ether + beta-myrcene + oxidized electron carrier = heliocide B3 + reduced two electron carrier
   enzyme: no enzyme assigned
   note: natural substrates, generic
   ids: MetaCyc RXN-9183
6. hemigossypolone + (E)-beta-ocimene + oxidized electron carrier = heliocide H1 + reduced two electron carrier
   enzyme: no enzyme assigned
   note: natural substrates, generic
   ids: MetaCyc RXN-9179
7. hemigossypolone + (E)-beta-ocimene + oxidized electron carrier = heliocide H4 + reduced two electron carrier
   enzyme: no enzyme assigned
   note: natural substrates, generic
   ids: MetaCyc RXN-9180
8. hemigossypolone-6-methyl ether + (E)-beta-ocimene + oxidized electron carrier = heliocide B1 + reduced two electron carrier
   enzyme: no enzyme assigned
   note: natural substrates, generic
   ids: MetaCyc RXN-9184
9. hemigossypolone-6-methyl ether + (E)-beta-ocimene + oxidized electron carrier = heliocide B4 + reduced two electron carrier
   enzyme: no enzyme assigned
   note: natural substrates, generic
   ids: MetaCyc RXN-9185
10. hemigossypol-6-methyl ether = hemigossypolone-6-methyl ether
   enzyme: no enzyme assigned
   note: natural substrates
   ids: MetaCyc RXN-9181
Gene names in square brackets are Swiss-Prot proteins with that EC number.